Peptidoglycan biosynthesis in Akkermansia muciniphila (strain ATCC BAA-835 / DSM 22959 / JCM 33894 / BCRC 81048 / CCUG 64013 / CIP 107961 / Muc)

Class: Cell wall biogenesis

Member: UDP-N-acetylglucosamine 1-carboxyvinyltransferase, gene murA (Amuc_1895), UniProt B2UNJ3, EC 2.5.1.7
  phosphoenolpyruvate + UDP-N-acetyl-alpha-D-glucosamine = UDP-N-acetyl-3-O-(1-carboxyvinyl)-alpha-D-glucosamine + phosphate [RHEA:18681]
  Location: Cytoplasm
  Evidence for the pathway: by sequence model
